Organism: Nocardiaceae
Source: RegPrecise 3
Regulator type: Transcription factor
Regulation mode: repressor
Genomes: Rhodococcus sp. RHA1 (16 genes); Rhodococcus erythropolis PR4 (12 genes); Nocardia farcinica IFM 10152 (14 genes); Rhodococcus opacus B4 (16 genes)
Most common sites: TAACGATAATGATTGTCGTAA, TTTCGATAACGATTGTCATTA, TGTCGAAAATGATTGTCATCA, CAACGGTAACGGTTTCCAATA, TTACGACAATCATTATCGTTA, TGATGACAATCATTTTCGACA

Regulated gene orthologs, most conserved first:
- rpmB2 (LSU ribosomal protein L28p): 4 of 4 genomes (RHA1_ro05617, RER_44030, nfa49750, ROP_56810)
- rpmG2 (LSU ribosomal protein L33p): 4 of 4 genomes (RHA1_ro05616, RER_44040, nfa49760, ROP_56800)
- rpsN2 (SSU ribosomal protein S14p (S29e)): 4 of 4 genomes (RHA1_ro05615, RER_44050, nfa49770, ROP_56790)
- rpsR2 (SSU ribosomal protein S18p): 4 of 4 genomes (RHA1_ro05614, RER_44060, nfa49780, ROP_56780)
- znuA (Zinc ABC transporter, periplasmic-binding protein ZnuA): 4 of 4 genomes (RHA1_ro04479, RER_07030, nfa4450, ROP_44070)
- znuC (Zinc ABC transporter, ATP-binding protein ZnuC): 4 of 4 genomes (RHA1_ro04478, RER_07020, nfa4440, ROP_44060)
- znuB (Zinc ABC transporter, inner membrane permease protein ZnuB): 4 of 4 genomes (RHA1_ro04477, RER_07010, nfa4430, ROP_44050)
- nfa23280 (WD40/YVTN repeat-like-containing domain): 4 of 4 genomes (RHA1_ro02549, RER_54290, nfa23280, ROP_22730)
- yciC (Putative metal chaperone, involved in Zn homeostasis, GTPase of COG0523 family): 4 of 4 genomes (RHA1_ro05618, RER_44020, nfa49740, ROP_56820)
- rpmE2 (LSU ribosomal protein L31p): 4 of 4 genomes (RHA1_ro05619, RER_44010, nfa49730, ROP_56830)
- rpmF2 (LSU ribosomal protein L32p): 4 of 4 genomes (RHA1_ro05620, RER_44000, nfa49720, ROP_04720)
- znuC2 (Zinc ABC transporter, ATP-binding protein ZnuC): 3 of 4 genomes (RHA1_ro02545, nfa23250, ROP_22690)
- znuB2 (Zinc ABC transporter, inner membrane permease protein ZnuB): 3 of 4 genomes (RHA1_ro02546, nfa23260, ROP_22700)
- znuA2 (Zinc ABC transporter, periplasmic-binding protein ZnuA): 3 of 4 genomes (RHA1_ro02548, nfa23270, ROP_22720)
- yciC3 (Putative metal chaperone, involved in Zn homeostasis, GTPase of COG0523 family): 2 of 4 genomes (RHA1_ro05533, RER_14090)
- ROP_22710 (WD40/YVTN repeat-like-containing domain): 2 of 4 genomes (RHA1_ro02547, ROP_22710)
- rpmJ2 (LSU ribosomal protein L36): 1 of 4 genomes (ROP_04730)

Regulog: Zur - Nocardiaceae
Biological process: Zinc homeostasis
Effector: Zinc ion, (Zn2+)
Regulator family: FUR
